a D-guloside + NAD(+) = a 3-dehydro-D-guloside + NADH + H(+)
Rhea reaction RHEA:61720

Left side:
- a D-guloside [D-guloside]: CHEBI:145014; formula C6H11O6R, charge 0; SMILES *OC1O[C@H](CO)[C@H](O)[C@@H](O)[C@H]1O
- NAD(+) [NAD(1−)]: CHEBI:57540; formula C21H26N7O14P2, charge -1; SMILES NC(=O)c1ccc[n+]([C@@H]2O[C@H](COP(=O)([O-])OP(=O)([O-])OC[C@H]3O[C@@H](n4cnc5c(N)ncnc54)[C@H](O)[C@@H]3O)[C@@H](O)[C@H]2O)c1
Right side:
- a 3-dehydro-D-guloside [3-dehydro-D-guloside]: CHEBI:145016; formula C6H9O6R, charge 0; SMILES *OC1O[C@H](CO)[C@H](O)C(=O)[C@H]1O
- NADH [NADH(2−)]: CHEBI:57945; formula C21H27N7O14P2, charge -2; SMILES NC(=O)C1=CN([C@@H]2O[C@H](COP(=O)([O-])OP(=O)([O-])OC[C@H]3O[C@@H](n4cnc5c(N)ncnc54)[C@H](O)[C@@H]3O)[C@@H](O)[C@H]2O)C=CC1
- H(+) [hydron]: CHEBI:15378; formula H, charge 1; SMILES [H+]
Reaction SMILES (left to right): *OC1O[C@H](CO)[C@H](O)[C@@H](O)[C@H]1O.NC(=O)C1=CC=C[N+]([C@@H]2O[C@H](COP(=O)([O-])OP(=O)([O-])OC[C@H]3O[C@@H](N4C=NC5=C4N=CN=C5N)[C@H](O)[C@@H]3O)[C@@H](O)[C@H]2O)=C1>>*OC1O[C@H](CO)[C@H](O)C(=O)[C@H]1O.NC(=O)C1=CN([C@@H]2O[C@H](COP(=O)([O-])OP(=O)([O-])OC[C@H]3O[C@@H](N4C=NC5=C4N=CN=C5N)[C@H](O)[C@@H]3O)[C@@H](O)[C@H]2O)C=CC1.[H+]
Status: approved, chemically balanced.
Cross-references: EcoCyc RXN-20680; MetaCyc RXN-20680

Enzymes curated in Swiss-Prot (2 proteins, 2 organisms):
- Escherichia coli (strain K12): ycjQ, D-guloside 3-dehydrogenase (P76043; experimental; PMID:30742415)
- Shigella flexneri: ycjQ, D-guloside 3-dehydrogenase (Q83RK8; by similarity)

Literature: PMID:30742415
